# Ertapenem (INN)
KEGG drug D07908
Also called: Invanz (TN)

Properties
  Formula: C22H25N3O7S
  Exact mass: 475.1413
  Mol weight: 475.52

Efficacy
  Antibacterial, Cell wall biosynthesis inhibitor

Targets
  penicillin binding protein

Pathways of the targets
  Peptidoglycan biosynthesis (ko00550)

Interactions
  Drug interaction

Class
  Antibacterial
  DG01710  beta-Lactam antibiotic
  DG01713  Penicillin skeleton group
  DG01458  Carbapenem

Classification
  Anatomical Therapeutic Chemical (ATC) classification > J ANTIINFECTIVES FOR SYSTEMIC USE > J01 ANTIBACTERIALS FOR SYSTEMIC USE > J01D OTHER BETA-LACTAM ANTIBACTERIALS > J01DH Carbapenems > J01DH03 Ertapenem
  Drug groups > Antibacterial > DG01710  beta-Lactam antibiotic > DG01713  Penicillin skeleton group > DG01458  Carbapenem > DG00592  Ertapenem
  Antimicrobials > Antibacterials > Cell wall biosynthesis inhibitor, beta-lactam > Carbapenem
  New drug approvals in Europe [br08329.html] > European public assessment reports (EPAR) authorised medicine

Comment
  ATC code: J01DH03
  Chemical structure group: DG00592
  Product (DG00592): D04049<US>

Cross-references
  CAS: 153832-46-3
  PubChem: 96024604
  ChEBI: 404903
  LigandBox: D07908
